Curated chemical-gene interactions, Comparative Toxicogenomics Database
Organism: organism not stated

Interactions in context:
- the compound metabolite binds to and results in increased activity of THRB protein (PMID 20439171)

Compound: tribromodiphenyl ether 28 (MeSH C533760)
